Caption: The vitamin C transporter SVCT1 (SLC23A1) absorbs L-ascorbate (vitamin C) across the intestinal brush border membrane. How it leaves the epithelial cells is still unknown. There are two possible routes to the brain. 1) across the choroid plexus (blood-cerebrospinal fluid barrier) via the vitamin C transporter SVCT2 (SLC23A2) located in the basolateral membrane and GLUT12 (SLC2A12) located in the apical membrane of choroid plexus epithelial cells and then from the cerebrospinal fluid across the ependymal cell layer via unknown transporters; and 2) across the BBB as DHA via GLUT1/SLC2A1 (not shown; see Fig. 33). Since DHA is present in blood at relatively low concentrations compared to vitamin C, the SVCT2 route via the choroid plexus appears to be the predominant pathway. In neurons, vitamin C is oxidized to DHA, which is released by GLUT3 (SLC2A3). Astrocytes import DHA via GLUT1 and reduce it to vitamin C. The exit pathway of vitamin C from astrocytes is currently unknown. Neurons import vitamin C via SVCT2, closing the vitamin C recycling pathway. DHA is rapidly taken up by erythrocytes via the abundantly expressed glucose transporter GLUT1 (SLC2A1). Intracellularly, DHA is reduced to vitamin C by glutathione, glutaredoxin or thioredoxin reductase, with the end result of replenishing plasma vitamin C levels
Paper: The SLC-ome of membrane transport: From molecular discovery to
physiology and clinical applications. Gergely Gyimesi, et al. Physiol Rev. 2025 Sep 30;NA(NA). PMC7619124, F8
Pathway figure: Transport and metabolism of vitamin C and dehydroascorbic acid (DHA) in the human body
